# FGFR1OP2
Organism: Homo sapiens
Identifier: Q9NVK5
Protein name: FGFR1 oncogene partner 2

Regulation collected from pathway and interaction resources:
FOXP3 (Forkhead box protein P3) regulates transcription of FGFR1OP2 [HTRIdb; PMID 20554955]
HIF1A (Hypoxia-inducible factor 1-alpha) regulates transcription of FGFR1OP2 [HTRIdb; PMID 19828020]
Binding partners, no direction known: UBASH3A [HINT, HuRI; PMID 35914814]

Intercellular roles and location: intracellular